The Putative Heme Handling Protein (HHP) Family (TC 9.B.14)

Transporter Classification Database family. Class 9: Incompletely Characterized Transport Systems; subclass 9.B: Putative transport proteins. 47 transport systems.

9.B.14.1.1  The cytochrome c biogenesis protein, CcmF Bacteria CcmF (Ccl1) of Rhodobacter capsulatus
  Protein: ccl1 (Q00500) - Cytochrome c-type biogenesis protein ccl1 - Rhodobacter capsulatus (strain ATCC BAA-309 / NBRC 16581 / SB1003) - 15 TMS - Cell inner membrane / Multi-pass membrane protein
  PMIDs: 1310666
  Pfam: PF01578

9.B.14.1.2  The cytochrome c biogenesis protein, CycK Bacteria CycK of Bradyrhizobium japonicum
  Protein: cycK (P45403) - Cytochrome c-type biogenesis protein CycK - Bradyrhizobium diazoefficiens (strain JCM 10833 / BCRC 13528 / IAM 13628 / NBRC 14792 / USDA 110) - 15 TMS - Cell inner membrane / Multi-pass membrane protein
  PMIDs: 7715601, 12597275
  Pfam: PF01578

9.B.14.1.3  The cytochrome c biogenesis protein, CcmFBacteriaCcmF (CycK) of E. coli (P33927)
  Protein: ccmF (P33927) - Cytochrome c-type biogenesis protein CcmF - Escherichia coli (strain K12) - 15 TMS - Cell inner membrane / Multi-pass membrane protein
  PMIDs: 9278503, 16738553, 7635817, 15919996
  Pfam: PF01578

9.B.14.1.4  C-type biosynthesis protein, CcmF (620 aas; 17 TMSs) (resembles 9.B.67.3.3, and possibly APC family (2.A.3) members)
  Example: CcmF of Cyanidioschyzon merolae (Q9ZZP7) [Eukaryotes]
  Protein: Q9ZZP7 - Cytochrome C-type biogenesis protein CCMF - Cyanidioschyzon merolae (Red alga) - 17 TMS
  Pfam: PF01578

9.B.14.1.5  Cytochrome C-type biogenesis protein, CcmF
  Example: CcmF of Haloarcula marismortui (Q5V2F3) [Archaea]
  Protein: ccsA (Q5V2F3) - Cytochrome c-type biogenesis protein CcmF - Haloarcula marismortui (strain ATCC 43049 / DSM 3752 / JCM 8966 / VKM B-1809) - 15 TMS
  PMIDs: 15520287
  Pfam: PF01578

9.B.14.1.6  Mitochondrial cytochrome C-type biogenesis protein, CcmF of 442 aas and 6 - 8 TMSs.
  Example: CcmF of Arabidopsis thaliana (P93286) [Plants]
  Protein: CCMFC (P93286) - Cytochrome c biogenesis CcmF C-terminal-like mitochondrial protein - Arabidopsis thaliana (Mouse-ear cress) - 6 TMS - Mitochondrion membrane / Multi-pass membrane protein
  PMIDs: 8988169, 10611383, 10617197

9.B.14.1.7  Cytochrome biogenesis protein, CcmF (involved also in pyoverdine maturation) (Baert et al. 2008). It is 657 aas long with 15 TMSs in a 14 + 1 TMS arrangement.
  Example: CcmF of Pseudomonas aeruginosa [γ-Proteobacteria]
  Protein: ccmF (Q9I3N2) - Cytochrome c-type biogenesis protein CcmF - Pseudomonas aeruginosa (strain ATCC 15692 / DSM 22644 / CIP 104116 / JCM 14847 / LMG 12228 / 1C / PRS 101 / PAO1) - 15 TMS - Cell inner membrane / Multi-pass membrane protein

9.B.14.1.8  MURF1 protein of 443 aas and 16 TMSs
  Example: MURF1 of Leishmania tarentolae (Sauroleishmania tarentolae) [Eukaryotes]
  Protein: Q33559 - MURF1 protein - Leishmania tarentolae - 16 TMS

9.B.14.1.9  Putative XkR8 (TC family 2.A.112) homologue of 235 aas and 6 TMSs.
  Example: XkR8 homologue of Campylobacter jejuni [Plants]
  Protein: E6RUK5 - Membrane protein - Campylobacter jejuni subsp. jejuni (strain S3) - 6 TMS

9.B.14.1.10  Uncharacterized protein of 796 aas and 19 TMSs
  Example: UP of Leptospira interrogans [Spirochaetes]
  Protein: Q8F8J8 - Putative uncharacterized protein - Leptospira interrogans serogroup Icterohaemorrhagiae serovar Lai (strain 56601) - 19 TMS

9.B.14.1.11  Heme maturase of 518 aas and 13 TMSs, YejR
  Example: YejR of Tetrahymena thermophila [Ciliates]
  Protein: yejR (Q950Z9) - Heme maturase - Tetrahymena thermophila - 13 TMS

9.B.14.1.12  Uncharacterized protein of 285 aas and 6 TMSs
  Example: UP of Candida albicans [Fungi]
  Protein: Q5AG49 - Putative uncharacterized protein - Candida albicans (strain SC5314 / ATCC MYA-2876) (Yeast) - 6 TMS

9.B.14.1.13  AgrC of 429 aas and 6 TMSs
  Example: AgrC of Stahpylococcus epidermidis [Firmicutes]
  Protein: O86861 - AgrC protein - Staphylococcus epidermidis - 6 TMS

9.B.14.1.14  Uncharacterized protein of 225 aas and 6 TMSs.
  Example: UP of Petrotoga mobilis [Thermatogae]
  Protein: A9BJJ0 - Uncharacterized protein - Petrotoga mobilis (strain DSM 10674 / SJ95) - 6 TMS

9.B.14.1.15  Uncharacterized protein of 263 aas and 7 TMSs
  Example: UP of Fusobacterium nucleatum
  Protein: Q8RE29 - Integral membrane protein - Fusobacterium nucleatum subsp. nucleatum (strain ATCC 25586 / CIP 101130 / JCM 8532 / LMG 13131) - 7 TMS

9.B.14.1.16  Uncharacterized protein of 257 aas and 6 TMSs
  Example: UP of Caldicellulosiruptor lactoaceticus
  Protein: G2PYH7 - Putative uncharacterized protein - Caldicellulosiruptor lactoaceticus 6A - 6 TMS

9.B.14.1.17  Uncharacterized protein of 434 aas and 7 TMSs.
  Example: UP of Roseburia intestinalis
  Protein: D4KT22 - Uncharacterized protein - Roseburia intestinalis M50/1 - 7 TMS

9.B.14.1.18  Uncharacterized GHKL domain-containing protein of 445 aas and 6 TMSs.
  Example: UP of Clostridium hungatei
  Protein: WP_080066145.1 - GHKL domain-containing protein [[Clostridium] hungatei] - [Clostridium] hungatei - 5 TMS

9.B.14.1.19  UP of 747 aas and 19 TMSs. Possibly related to 9.B.14.
  Example: UP of Lokiarchaeum sp GC14-75

9.B.14.1.20  Uncharacteerized ATP-binding protein of 424 aas and 7 N-terminal TMSs and a C-terminal hydrophilic domain.
  Example: UP of Ruminococcus flavefaciens
  Protein: WP_082335051 - WP_082335051.1 GHKL domain-containing protein - Ruminococcus flavefaciens - 6 TMS

9.B.14.1.21  CcmA/CcmD proteins, probably involved in cytochorme c matureation (heme insertion). CcmA iis of 353 aas with 9 TMSs, while CcmD is of 240 aas with 6 TMSs. They may function with CcmB (see TC# 3.A.1.107.5 (Gupta et al. 2022).
  Substrates: cytochrome c, ferroheme b

9.B.14.1.27  
  Substrates: [3)-beta-D-galactopyranuronosyl-(1->3)-2-acetamido-4-amino-2,4,6-trideoxy-alpha-D-glucopyranosyl-(1->4)-beta-D-galactopyranurosyl-(1->]n

9.B.14.2.1  The putative heme exporter, HelCBacteriaHelC of Rhodobacter capsulatus (P29961)
  Substrates: ferroheme b
  Protein: helC (P29961) - Heme exporter protein C - Rhodobacter capsulatus (strain ATCC BAA-309 / NBRC 16581 / SB1003) - 6 TMS - Cell inner membrane / Multi-pass membrane protein
  PMIDs: 1310666
  Pfam: PF01578

9.B.14.2.2  The putative heme exporter, CcmC (CycZ). This protein is also listed under TC# 3.A.1.107.1 as part of an ABC transporterBacteriaCcmC (CycZ) of Bradirhizobium japonicum (P30962)
  Substrates: ferroheme b
  Protein: cycZ (P30962) - Heme exporter protein C - Bradyrhizobium diazoefficiens (strain JCM 10833 / BCRC 13528 / IAM 13628 / NBRC 14792 / USDA 110) - 6 TMS - Cell inner membrane / Multi-pass membrane protein
  PMIDs: 1850420, 12597275
  Pfam: PF01578

9.B.14.2.3  The putative heme exporter, CycZ (CcmC)BacteriaCycZ (CcmC) of E. coli (P0ABM1)
  Substrates: cytochrome c, ferroheme b
  Protein: ccmC (P0ABM1) - Heme exporter protein C - Escherichia coli (strain K12) - 6 TMS - Cell inner membrane / Multi-pass membrane protein
  PMIDs: 7635817, 9278503, 16738553, 15919996
  Pfam: PF01578

9.B.14.2.4  Putative heme exporter, CcmC; also involved in pyoverdine maturation (Baert et al. 2008).
  Example: CcmC of Pseudomonas aeruginosa [γ-Proteobacteria]
  Substrates: ferroheme b
  Protein: ccmC (Q9I3N5) - Heme exporter protein C - Pseudomonas aeruginosa (strain ATCC 15692 / DSM 22644 / CIP 104116 / JCM 14847 / LMG 12228 / 1C / PRS 101 / PAO1) - 6 TMS - Cell inner membrane / Multi-pass membrane protein

9.B.14.2.5  ABC-type cytochrome c biogenesis putative heme transport system permease component C of 234 aas
  Example: Putative ABC-type cytochrome c biogenesis transport system permease component of Melioribacter roseus [Ignavibacteriae]
  Substrates: ferroheme b
  Protein: I6ZP97 - ABC-type cytochrome c biogenesis transport system permease component C - Melioribacter roseus (strain JCM 17771 / P3M-2) - 6 TMS

9.B.14.2.6  
  Proteins: WP_011023237.1 - cytochrome c biogenesis protein CcsA - Methanosarcina acetivorans - 9 TMS; AAM04843.1 - heme exporter protein C - Methanosarcina acetivorans C2A - 6 TMS

9.B.14.3.1  Cytochrome c biogenesis protein, CcsBA (936 aas; 10 TMSs; 14 TMSs predicted by the WHAT program (Frawley and Kranz, 2009). May be a bifunctional protein with heme transport (export from the cytoplasm to the periplasm) and attachment to apocytochrome c (cytochrome c synthetase) activities. Two heme binding sites have been identified in a homologue, one in the membrane and one on the external surface (on the periplasmic side of the membrane) (Sutherland et al. 2018). Mendez et al. 2022 described cryo-EM structures of CcsBA, which, as noted above, is a bifunctional heme transporter and cytochrome c (cyt c) synthase. Models built from the cryo-EM densities show that CcsBA is trapped with heme in two conformations, closed and open states. The closed state has heme located solely at a transmembrane (TM) site, with a large periplasmic domain oriented such that access of heme to the cytochrome acceptor is prevented. The open conformation contains two heme moieties, one in the TM-heme site and another in an external site (P-heme site). The presence of heme in the periplasmic site at the base of a chamber induces a large conformational shift that exposes the heme for reaction with apocytochrome c (apocyt c). Consistent with these structures, in vivo and in vitro cyt c synthase studies suggest a mechanism for transfer of the periplasmic heme to cytochrome (Mendez et al. 2022).
  Example: CcsBA of Helicobacter hepaticus (Q7VHG9) [Bacteria]
  Protein: Q7VHG9 - Cytochrome c biogenesis protein - Helicobacter hepaticus - 14 TMS
  PMIDs: 12810954
  Pfam: PF01578, PF05140

9.B.14.3.2  Cytochrome c biogenesis protein CcsA
  Example: ccsA of Prochlorococcus marinus [Bacteria]
  Protein: ccsA (Q7VCA3) - Cytochrome c biogenesis protein CcsA - Prochlorococcus marinus (strain SARG / CCMP1375 / SS120) - 8 TMS - Cellular thylakoid membrane / Multi-pass membrane protein
  PMIDs: 12917486
  Pfam: PF01578

9.B.14.3.3  Cytochrome c biogenesis protein CcsA or Ccs1 of 353 aas. Required during biogenesis of c-type cytochromes (cytochrome c6 and cytochrome f) at the step of heme attachment (Inoue et al. 1997).
  Example: CcsA of Chlamydomonas reinhardtii [Algae]
  Protein: ccsA (P48269) - Cytochrome c biogenesis protein CcsA - Chlamydomonas reinhardtii (Chlamydomonas smithii) - 9 TMS - Plastid / Multi-pass membrane protein

9.B.14.3.4  Cytochrome c biogenesis protein of 327 aas and 6 established TMSs, CcsA.
  Example: CcsA of Mycobacterium leprae [Actinobacteria]
  Protein: B8ZT62 - Possible cytochrome C biogenesis protein - Mycobacterium leprae (strain Br4923) - 8 TMS

9.B.14.3.5  Membrane protein of 266 aas and 8 putative TMSs.
  Example: Membrane protein of Pseudomonas aeruginosa [Proteobacteria]
  Protein: A6V120 - Membrane protein, putative - Pseudomonas aeruginosa (strain PA7) - 8 TMS

9.B.14.3.6  Putative cytochrome c assembly protein, YpjD of 263 aas and 8 TMSs. In an operon with YfjD, a putative Mg2+uptake protein (TC# 9.B.20.1.4).
  Example: YpjD of E. coli
  Substrates: magnesium(2+)
  Protein: ypjD (P64432) - Inner membrane protein YpjD - Escherichia coli (strain K12) - 8 TMS - Cell inner membrane / Multi-pass membrane protein

9.B.14.3.7  Cytochrome c biogenesis protein, CcsA, of 309 aas and 8 TMSs. May be a bifunctional protein with heme transport (export from the cytoplasm to the periplasm) and attachment to apocytochrome c (cytochrome c synthetase) activities. Two heme binding sites have been identified in a homologue, one in the membrane and one on the external surface (on the periplasmic side of the membrane) (Sutherland et al. 2018).
  Example: CcsA of Prochlorococcus marinus
  Substrates: ferroheme b
  Protein: ccsA (Q31BB2) - Cytochrome c biogenesis protein CcsA - Prochlorococcus marinus (strain MIT 9312) - 8 TMS - Cellular thylakoid membrane / Multi-pass membrane protein

9.B.14.3.8  Cytochrome c biogenesis protein, CcsA, of 309 aas and 8 TMSs. May be a bifunctional protein with heme transport (export from the cytoplasm to the periplasm) and attachment to apocytochrome c (cytochrome c synthetase) activities. Two heme binding sites have been identified in a homologue, one in the membrane and one on the external surface (on the periplasmic side of the membrane) (Sutherland et al. 2018).
  Example: CcsB of Helicobacter pylori
  Substrates: ferroheme b
  Protein: I9SIM5 - Cytochrome c-type biogenesis protein CcsB - Helicobacter pylori Hp H-29 - 14 TMS

9.B.14.3.9  Cytochrome c biogenesis protein, CcsB, of 1041 aas and 14 TMSs. May be a bifunctional protein with heme transport (export from the cytoplasm to the periplasm) and attachment to apocytochrome c (cytochrome c synthetase) activities. Two heme binding sites have been identified in a homologue, one in the membrane and one on the external surface (on the periplasmic side of the membrane) (Sutherland et al. 2018).
  Example: CcsB of Flavobacterium psychrophilum
  Substrates: ferroheme b
  Protein: SCY20447.1 - cytochrome c-type biogenesis protein CcsB - Flavobacterium psychrophilum DSM 3660 = ATCC 49418 - 14 TMS

9.B.14.3.10  Uncharacterized protein of 271 aas and 8 TMSs.
  Example: UP of Gemmataceae bacterium (freshwater metagenome)
  Protein: MSR49334.1 - hypothetical protein EXS07_04720 - Gemmataceae bacterium - 8 TMS

9.B.14.4.1  XkR8 homologue of 383 aas and 11 TMSs.
  Example: XkR8 homologue of Brachyspira murdochii [Spirochaetes]
  Protein: D5U6M8 - Putative uncharacterized protein - Brachyspira murdochii (strain ATCC 51284 / DSM 12563 / 56-150) - 11 TMS

9.B.14.4.2  Putative XkR8 homologue of 404 aas and 11 TMSs.
  Example: XkR8 homologue of Brachyspira pilosicoli [Spirochaetes]
  Protein: D8ID32 - Uncharacterized protein - Brachyspira pilosicoli (strain ATCC BAA-1826 / 95/1000) - 11 TMS

9.B.14.4.3  Putative XkR8 homologue of 587 aas and 12 TMSs.
  Example: Putative XkR8 homologue of Mycoplasma mycoides [Tenericutes]
  Protein: Q6MSZ2 - Conserved hypothetical transmembrane protein - Mycoplasma mycoides subsp. mycoides SC (strain PG1) - 12 TMS

9.B.14.4.4  Uncharacterized protein of 431 aas and 5 TMSs in a 1 (N-terminal) + 4 (C-terminal) TMS arrangement.
  Example: UP of Plasmodium yoelii
  Protein: V7PM75 - Uncharacterized protein - Plasmodium yoelii 17X - 5 TMS

9.B.14.4.5  O-antigen polymerase of 439 aas and 10 TMSs.
  Example: Polymerase of Candidatus Pelagibacter
  Protein: B6BT00 - O-Antigen Polymerase family protein - Candidatus Pelagibacter sp. HTCC7211 - 10 TMS

9.B.14.4.6  Uncharacterized protein of 497 aas and 12 TMSs.
  Example: UP of Mycoplasma collis
  Protein: WP_033160920.1 - hypothetical protein - Mycoplasma collis - 12 TMS

9.B.14.5.1  Putative bacteriocin immunity protein of 572 aas and 14 putative TMSs.
  Example: Imm protein of Bacillus cereus [Firmicutes]
  Protein: C1EY99 - Putative membrane protein - Bacillus cereus (strain 03BB102) - 14 TMS

9.B.14.5.2  Uncharacterized protein of 588 aas and about 15 TMSs.
  Example: UP of Bacillus cereus [Firmicutes]
  Protein: R8RBU8 - Uncharacterized protein - Bacillus cereus HuB4-4 - 16 TMS

9.B.14.6.15  
  Substrates: protein polypeptide chain